embryo shoot apical meristem, shoot apex
Zea_mays, GreenCells

Tissue: shoot apex

Published markers (1):
- Zm00001d026088:  -; pcmdb
